Triacylglycerol degradation in Phaeodactylum tricornutum CCAP 1055/1 (part 2 of 2)
Subsystem of iLB1027_lipid, a genome-scale metabolic model of Phaeodactylum tricornutum CCAP 1055/1. It holds 171 reactions and 12 genes.

86. Triacylglycerol acylhydrolase (16:1(9Z)/16:1(9Z)/16:1(9Z))
   H2O + Triacylglycerol (16:1(9Z)/16:1(9Z)/16:1(9Z)) -> 1,2-Diacyl-sn-glycerol (dihexadec-9-enoyl, n-C16:1) + H+ + Hexadecenoate (n-C16:1)  (cytosol)
   Genes: PHATRDRAFT_46753 or PHATRDRAFT_37711 or PHATRDRAFT_1971 or PHATRDRAFT_48799 or PHATRDRAFT_43463 or PHATRDRAFT_50397 or PHATRDRAFT_54974

87. Triacylglycerol acylhydrolase (16:1(9Z)/20:5(5Z,8Z,11Z,14Z,17Z)/20:5(5Z,8Z,11Z,14Z,17Z))
   H2O + Triacylglycerol (16:1(9Z)/20:5(5Z,8Z,11Z,14Z,17Z)/20:5(5Z,8Z,11Z,14Z,17Z)) -> 1,2-Diacyl-sn-glycerol(16:1(9Z)/20:5(5Z,8Z,11Z,14Z,17Z)) + H+ + Timnodonic acid C20:5, n-3  (cytosol)
   Genes: PHATRDRAFT_46753 or PHATRDRAFT_37711 or PHATRDRAFT_1971 or PHATRDRAFT_48799 or PHATRDRAFT_43463 or PHATRDRAFT_50397 or PHATRDRAFT_54974

88. Triacylglycerol acylhydrolase (20:5(5Z,8Z,11Z,14Z,17Z)/20:5(5Z,8Z,11Z,14Z,17Z)/20:4(5Z,8Z,11Z,14Z))
   H2O + Triacylglycerol (20:5(5Z,8Z,11Z,14Z,17Z)/20:5(5Z,8Z,11Z,14Z,17Z)/20:4(5Z,8Z,11Z,14Z)) -> 1,2-Diacyl-sn-glycerol(20:5(5Z,8Z,11Z,14Z,17Z)/20:5(5Z,8Z,11Z,14Z,17Z)) + Arachidonic acid + H+  (cytosol)
   Genes: PHATRDRAFT_46753 or PHATRDRAFT_37711 or PHATRDRAFT_1971 or PHATRDRAFT_48799 or PHATRDRAFT_43463 or PHATRDRAFT_50397 or PHATRDRAFT_54974

89. Triacylglycerol acylhydrolase (20:5(5Z,8Z,11Z,14Z,17Z)/20:5(5Z,8Z,11Z,14Z,17Z)/20:5(5Z,8Z,11Z,14Z,17Z))
   H2O + Triacylglycerol (20:5(5Z,8Z,11Z,14Z,17Z)/20:5(5Z,8Z,11Z,14Z,17Z)/20:5(5Z,8Z,11Z,14Z,17Z)) -> 1,2-Diacyl-sn-glycerol(20:5(5Z,8Z,11Z,14Z,17Z)/20:5(5Z,8Z,11Z,14Z,17Z)) + H+ + Timnodonic acid C20:5, n-3  (cytosol)
   Genes: PHATRDRAFT_46753 or PHATRDRAFT_37711 or PHATRDRAFT_1971 or PHATRDRAFT_48799 or PHATRDRAFT_43463 or PHATRDRAFT_50397 or PHATRDRAFT_54974

90. Diacylglycerol acylhydrolase (14:0/16:0)
   1,2-Diacyl-sn-glycerol(14:0/16:0) + H2O -> H+ + Hexadecanoate (n-C16:0) + 1-acylglycerol (14:0)  (cytosol)
   Genes: PHATRDRAFT_46753 or PHATRDRAFT_37711 or PHATRDRAFT_1971 or PHATRDRAFT_48799 or PHATRDRAFT_47614 or PHATRDRAFT_44231 or PHATRDRAFT_54974

91. Diacylglycerol acylhydrolase (14:0/18:0)
   1,2-Diacyl-sn-glycerol(14:0/18:0) + H2O -> H+ + 1-acylglycerol (14:0) + Octadecanoate (n-C18:0)  (cytosol)
   Genes: PHATRDRAFT_46753 or PHATRDRAFT_37711 or PHATRDRAFT_1971 or PHATRDRAFT_48799 or PHATRDRAFT_47614 or PHATRDRAFT_44231 or PHATRDRAFT_54974

92. Diacylglycerol acylhydrolase (14:0/18:1(9Z))
   1,2-Diacyl-sn-glycerol(14:0/18:1(9Z)) + H2O -> H+ + 1-acylglycerol (14:0) + Octadecenoate (n-C18:1)  (cytosol)
   Genes: PHATRDRAFT_46753 or PHATRDRAFT_37711 or PHATRDRAFT_1971 or PHATRDRAFT_48799 or PHATRDRAFT_47614 or PHATRDRAFT_44231 or PHATRDRAFT_54974

93. Diacylglycerol acylhydrolase (14:0/22:6(4Z,7Z,10Z,13Z,16Z,19Z))
   1,2-Diacyl-sn-glycerol(14:0/22:6(4Z,7Z,10Z,13Z,16Z,19Z)) + H2O -> Cervonic acid, C22:6 n-3 + H+ + 1-acylglycerol (14:0)  (cytosol)
   Genes: PHATRDRAFT_46753 or PHATRDRAFT_37711 or PHATRDRAFT_1971 or PHATRDRAFT_48799 or PHATRDRAFT_47614 or PHATRDRAFT_44231 or PHATRDRAFT_54974

94. Diacylglycerol acylhydrolase (16:0/18:0)
   1,2-Diacyl-sn-glycerol(16:0/18:0) + H2O -> H+ + 1-monoacylglycerol (16:0) + Octadecanoate (n-C18:0)  (cytosol)
   Genes: PHATRDRAFT_46753 or PHATRDRAFT_37711 or PHATRDRAFT_1971 or PHATRDRAFT_48799 or PHATRDRAFT_47614 or PHATRDRAFT_44231 or PHATRDRAFT_54974

95. Diacylglycerol acylhydrolase (18:1(9Z)/18:1(9Z))
   1,2-Diacyl-sn-glycerol (dioctadec-9-enoyl, n-C18 1) + H2O -> H+ + 1-monoacylglycerol (18:1(9Z)) + Octadecenoate (n-C18:1)  (cytosol)
   Genes: PHATRDRAFT_46753 or PHATRDRAFT_37711 or PHATRDRAFT_1971 or PHATRDRAFT_48799 or PHATRDRAFT_47614 or PHATRDRAFT_44231 or PHATRDRAFT_54974

96. Diacylglycerol acylhydrolase (18:1(9Z)/22:6(4Z,7Z,10Z,13Z,16Z,19Z))
   1,2-Diacyl-sn-glycerol(18:1(9Z)/22:6(4Z,7Z,10Z,13Z,16Z,19Z)) + H2O -> Cervonic acid, C22:6 n-3 + H+ + 1-monoacylglycerol (18:1(9Z))  (cytosol)
   Genes: PHATRDRAFT_46753 or PHATRDRAFT_37711 or PHATRDRAFT_1971 or PHATRDRAFT_48799 or PHATRDRAFT_47614 or PHATRDRAFT_44231 or PHATRDRAFT_54974

97. Diacylglycerol acylhydrolase (20:5(5Z,8Z,11Z,14Z,17Z)/14:0)
   1,2-Diacyl-sn-glycerol(20:5(5Z,8Z,11Z,14Z,17Z)/14:0) + H2O -> H+ + 1-acylglycerol (20:5(5Z,8Z,11Z,14Z,17Z)) + Tetradecanoate (n-C14:0)  (cytosol)
   Genes: PHATRDRAFT_46753 or PHATRDRAFT_37711 or PHATRDRAFT_1971 or PHATRDRAFT_48799 or PHATRDRAFT_47614 or PHATRDRAFT_44231 or PHATRDRAFT_54974

98. Diacylglycerol acylhydrolase (20:5(5Z,8Z,11Z,14Z,17Z)/16:0)
   1,2-Diacyl-sn-glycerol(20:5(5Z,8Z,11Z,14Z,17Z)/16:0) + H2O -> H+ + Hexadecanoate (n-C16:0) + 1-acylglycerol (20:5(5Z,8Z,11Z,14Z,17Z))  (cytosol)
   Genes: PHATRDRAFT_46753 or PHATRDRAFT_37711 or PHATRDRAFT_1971 or PHATRDRAFT_48799 or PHATRDRAFT_47614 or PHATRDRAFT_44231 or PHATRDRAFT_54974

99. Diacylglycerol acylhydrolase (20:5(5Z,8Z,11Z,14Z,17Z)/16:1(9Z))
   1,2-Diacyl-sn-glycerol(20:5(5Z,8Z,11Z,14Z,17Z)/16:1(9Z)) + H2O -> H+ + Hexadecenoate (n-C16:1) + 1-acylglycerol (20:5(5Z,8Z,11Z,14Z,17Z))  (cytosol)
   Genes: PHATRDRAFT_46753 or PHATRDRAFT_37711 or PHATRDRAFT_1971 or PHATRDRAFT_48799 or PHATRDRAFT_47614 or PHATRDRAFT_44231 or PHATRDRAFT_54974

100. Diacylglycerol acylhydrolase (20:5(5Z,8Z,11Z,14Z,17Z)/18:0)
   1,2-Diacyl-sn-glycerol(20:5(5Z,8Z,11Z,14Z,17Z)/18:0) + H2O -> H+ + 1-acylglycerol (20:5(5Z,8Z,11Z,14Z,17Z)) + Octadecanoate (n-C18:0)  (cytosol)
   Genes: PHATRDRAFT_46753 or PHATRDRAFT_37711 or PHATRDRAFT_1971 or PHATRDRAFT_48799 or PHATRDRAFT_47614 or PHATRDRAFT_44231 or PHATRDRAFT_54974

101. Diacylglycerol acylhydrolase (20:5(5Z,8Z,11Z,14Z,17Z)/18:1(9Z))
   1,2-Diacyl-sn-glycerol(20:5(5Z,8Z,11Z,14Z,17Z)/18:1(9Z)) + H2O -> H+ + 1-acylglycerol (20:5(5Z,8Z,11Z,14Z,17Z)) + Octadecenoate (n-C18:1)  (cytosol)
   Genes: PHATRDRAFT_46753 or PHATRDRAFT_37711 or PHATRDRAFT_1971 or PHATRDRAFT_48799 or PHATRDRAFT_47614 or PHATRDRAFT_44231 or PHATRDRAFT_54974

102. Diacylglycerol acylhydrolase (18:2(9Z,12Z)/14:0)
   1,2-Diacyl-sn-glycerol(18:2(9Z,12Z)/14:0) + H2O -> H+ + 1-acylglycerol (18:2(9Z,12Z)) + Tetradecanoate (n-C14:0)  (cytosol)
   Genes: PHATRDRAFT_46753 or PHATRDRAFT_37711 or PHATRDRAFT_1971 or PHATRDRAFT_48799 or PHATRDRAFT_47614 or PHATRDRAFT_44231 or PHATRDRAFT_54974

103. Diacylglycerol acylhydrolase (18:2(9Z,12Z)/16:1(9Z))
   1,2-Diacyl-sn-glycerol(18:2(9Z,12Z)/16:1(9Z)) + H2O -> H+ + Hexadecenoate (n-C16:1) + 1-acylglycerol (18:2(9Z,12Z))  (cytosol)
   Genes: PHATRDRAFT_46753 or PHATRDRAFT_37711 or PHATRDRAFT_1971 or PHATRDRAFT_48799 or PHATRDRAFT_47614 or PHATRDRAFT_44231 or PHATRDRAFT_54974

104. Diacylglycerol acylhydrolase (18:2(9Z,12Z)/18:0)
   1,2-Diacyl-sn-glycerol(18:2(9Z,12Z)/18:0) + H2O -> H+ + 1-acylglycerol (18:2(9Z,12Z)) + Octadecanoate (n-C18:0)  (cytosol)
   Genes: PHATRDRAFT_46753 or PHATRDRAFT_37711 or PHATRDRAFT_1971 or PHATRDRAFT_48799 or PHATRDRAFT_47614 or PHATRDRAFT_44231 or PHATRDRAFT_54974

105. Diacylglycerol acylhydrolase (18:2(9Z,12Z)/18:1(9Z))
   1,2-Diacyl-sn-glycerol(18:2(9Z,12Z)/18:1(9Z)) + H2O -> H+ + 1-acylglycerol (18:2(9Z,12Z)) + Octadecenoate (n-C18:1)  (cytosol)
   Genes: PHATRDRAFT_46753 or PHATRDRAFT_37711 or PHATRDRAFT_1971 or PHATRDRAFT_48799 or PHATRDRAFT_47614 or PHATRDRAFT_44231 or PHATRDRAFT_54974

106. Diacylglycerol acylhydrolase (18:2(9Z,12Z)/18:2(9Z,12Z))
   1,2-Diacyl-sn-glycerol (dioctadec-9-12-dienoyl, n-C18 2) + H2O -> H+ + Linoleic acid (all cis C18:2) n-6 + 1-acylglycerol (18:2(9Z,12Z))  (cytosol)
   Genes: PHATRDRAFT_46753 or PHATRDRAFT_37711 or PHATRDRAFT_1971 or PHATRDRAFT_48799 or PHATRDRAFT_47614 or PHATRDRAFT_44231 or PHATRDRAFT_54974

107. Diacylglycerol acylhydrolase (20:5(5Z,8Z,11Z,14Z,17Z)/22:6(4Z,7Z,10Z,13Z,16Z,19Z))
   1,2-Diacyl-sn-glycerol(20:5(5Z,8Z,11Z,14Z,17Z)/22:6(4Z,7Z,10Z,13Z,16Z,19Z)) + H2O -> Cervonic acid, C22:6 n-3 + H+ + 1-acylglycerol (20:5(5Z,8Z,11Z,14Z,17Z))  (cytosol)
   Genes: PHATRDRAFT_46753 or PHATRDRAFT_37711 or PHATRDRAFT_1971 or PHATRDRAFT_48799 or PHATRDRAFT_47614 or PHATRDRAFT_44231 or PHATRDRAFT_54974

108. Diacylglycerol acylhydrolase (22:6(4Z,7Z,10Z,13Z,16Z,19Z)/14:0)
   1,2-Diacyl-sn-glycerol(22:6(4Z,7Z,10Z,13Z,16Z,19Z)/14:0) + H2O -> H+ + 1-acylglycerol (22:6(4Z,7Z,10Z,13Z,16Z,19Z)) + Tetradecanoate (n-C14:0)  (cytosol)
   Genes: PHATRDRAFT_46753 or PHATRDRAFT_37711 or PHATRDRAFT_1971 or PHATRDRAFT_48799 or PHATRDRAFT_47614 or PHATRDRAFT_44231 or PHATRDRAFT_54974

109. Diacylglycerol acylhydrolase (22:6(4Z,7Z,10Z,13Z,16Z,19Z)/16:0)
   1,2-Diacyl-sn-glycerol(22:6(4Z,7Z,10Z,13Z,16Z,19Z)/16:0) + H2O -> H+ + Hexadecanoate (n-C16:0) + 1-acylglycerol (22:6(4Z,7Z,10Z,13Z,16Z,19Z))  (cytosol)
   Genes: PHATRDRAFT_46753 or PHATRDRAFT_37711 or PHATRDRAFT_1971 or PHATRDRAFT_48799 or PHATRDRAFT_47614 or PHATRDRAFT_44231 or PHATRDRAFT_54974

110. Diacylglycerol acylhydrolase (18:1(9Z)/18:2(9Z,12Z))
   1,2-Diacyl-sn-glycerol(18:1(9Z)/18:2(9Z,12Z)) + H2O -> H+ + Linoleic acid (all cis C18:2) n-6 + 1-monoacylglycerol (18:1(9Z))  (cytosol)
   Genes: PHATRDRAFT_46753 or PHATRDRAFT_37711 or PHATRDRAFT_1971 or PHATRDRAFT_48799 or PHATRDRAFT_47614 or PHATRDRAFT_44231 or PHATRDRAFT_54974

111. Diacylglycerol acylhydrolase (18:2(9Z,12Z)/22:6(4Z,7Z,10Z,13Z,16Z,19Z))
   1,2-Diacyl-sn-glycerol(18:2(9Z,12Z)/22:6(4Z,7Z,10Z,13Z,16Z,19Z)) + H2O -> Cervonic acid, C22:6 n-3 + H+ + 1-acylglycerol (18:2(9Z,12Z))  (cytosol)
   Genes: PHATRDRAFT_46753 or PHATRDRAFT_37711 or PHATRDRAFT_1971 or PHATRDRAFT_48799 or PHATRDRAFT_47614 or PHATRDRAFT_44231 or PHATRDRAFT_54974

112. Diacylglycerol acylhydrolase (20:5(5Z,8Z,11Z,14Z,17Z)/18:2(9Z,12Z))
   1,2-Diacyl-sn-glycerol(20:5(5Z,8Z,11Z,14Z,17Z)/18:2(9Z,12Z)) + H2O -> H+ + Linoleic acid (all cis C18:2) n-6 + 1-acylglycerol (20:5(5Z,8Z,11Z,14Z,17Z))  (cytosol)
   Genes: PHATRDRAFT_46753 or PHATRDRAFT_37711 or PHATRDRAFT_1971 or PHATRDRAFT_48799 or PHATRDRAFT_47614 or PHATRDRAFT_44231 or PHATRDRAFT_54974

113. Diacylglycerol acylhydrolase (22:6(4Z,7Z,10Z,13Z,16Z,19Z)/16:1(9Z))
   1,2-Diacyl-sn-glycerol(22:6(4Z,7Z,10Z,13Z,16Z,19Z)/16:1(9Z)) + H2O -> H+ + Hexadecenoate (n-C16:1) + 1-acylglycerol (22:6(4Z,7Z,10Z,13Z,16Z,19Z))  (cytosol)
   Genes: PHATRDRAFT_46753 or PHATRDRAFT_37711 or PHATRDRAFT_1971 or PHATRDRAFT_48799 or PHATRDRAFT_47614 or PHATRDRAFT_44231 or PHATRDRAFT_54974

114. Diacylglycerol acylhydrolase (22:6(4Z,7Z,10Z,13Z,16Z,19Z)/18:0)
   1,2-Diacyl-sn-glycerol(22:6(4Z,7Z,10Z,13Z,16Z,19Z)/18:0) + H2O -> H+ + 1-acylglycerol (22:6(4Z,7Z,10Z,13Z,16Z,19Z)) + Octadecanoate (n-C18:0)  (cytosol)
   Genes: PHATRDRAFT_46753 or PHATRDRAFT_37711 or PHATRDRAFT_1971 or PHATRDRAFT_48799 or PHATRDRAFT_47614 or PHATRDRAFT_44231 or PHATRDRAFT_54974

115. Diacylglycerol acylhydrolase (22:6(4Z,7Z,10Z,13Z,16Z,19Z)/18:1(9Z))
   1,2-Diacyl-sn-glycerol(22:6(4Z,7Z,10Z,13Z,16Z,19Z)/18:1(9Z)) + H2O -> H+ + 1-acylglycerol (22:6(4Z,7Z,10Z,13Z,16Z,19Z)) + Octadecenoate (n-C18:1)  (cytosol)
   Genes: PHATRDRAFT_46753 or PHATRDRAFT_37711 or PHATRDRAFT_1971 or PHATRDRAFT_48799 or PHATRDRAFT_47614 or PHATRDRAFT_44231 or PHATRDRAFT_54974

116. Diacylglycerol acylhydrolase (22:6(4Z,7Z,10Z,13Z,16Z,19Z)/22:6(4Z,7Z,10Z,13Z,16Z,19Z))
   1,2-Diacyl-sn-glycerol(22:6(4Z,7Z,10Z,13Z,16Z,19Z)/22:6(4Z,7Z,10Z,13Z,16Z,19Z)) + H2O -> Cervonic acid, C22:6 n-3 + H+ + 1-acylglycerol (22:6(4Z,7Z,10Z,13Z,16Z,19Z))  (cytosol)
   Genes: PHATRDRAFT_46753 or PHATRDRAFT_37711 or PHATRDRAFT_1971 or PHATRDRAFT_48799 or PHATRDRAFT_47614 or PHATRDRAFT_44231 or PHATRDRAFT_54974

117. Diacylglycerol acylhydrolase (14:0/18:2(9Z,12Z))
   1,2-Diacyl-sn-glycerol(14:0/18:2(9Z,12Z)) + H2O -> H+ + Linoleic acid (all cis C18:2) n-6 + 1-acylglycerol (14:0)  (cytosol)
   Genes: PHATRDRAFT_46753 or PHATRDRAFT_37711 or PHATRDRAFT_1971 or PHATRDRAFT_48799 or PHATRDRAFT_47614 or PHATRDRAFT_44231 or PHATRDRAFT_54974

118. Diacylglycerol acylhydrolase (22:6(4Z,7Z,10Z,13Z,16Z,19Z)/18:2(9Z,12Z))
   1,2-Diacyl-sn-glycerol(22:6(4Z,7Z,10Z,13Z,16Z,19Z)/18:2(9Z,12Z)) + H2O -> H+ + Linoleic acid (all cis C18:2) n-6 + 1-acylglycerol (22:6(4Z,7Z,10Z,13Z,16Z,19Z))  (cytosol)
   Genes: PHATRDRAFT_46753 or PHATRDRAFT_37711 or PHATRDRAFT_1971 or PHATRDRAFT_48799 or PHATRDRAFT_47614 or PHATRDRAFT_44231 or PHATRDRAFT_54974

119. Diacylglycerol acylhydrolase (14:0/18:3(6Z,9Z,12Z))
   1,2-Diacyl-sn-glycerol(14:0/18:3(6Z,9Z,12Z)) + H2O -> H+ + Gamma-linolenic acid + 1-acylglycerol (14:0)  (cytosol)
   Genes: PHATRDRAFT_46753 or PHATRDRAFT_37711 or PHATRDRAFT_1971 or PHATRDRAFT_48799 or PHATRDRAFT_47614 or PHATRDRAFT_44231 or PHATRDRAFT_54974

120. Diacylglycerol acylhydrolase (16:0/18:3(6Z,9Z,12Z))
   1,2-Diacyl-sn-glycerol(16:0/18:3(6Z,9Z,12Z)) + H2O -> H+ + Gamma-linolenic acid + 1-monoacylglycerol (16:0)  (cytosol)
   Genes: PHATRDRAFT_46753 or PHATRDRAFT_37711 or PHATRDRAFT_1971 or PHATRDRAFT_48799 or PHATRDRAFT_47614 or PHATRDRAFT_44231 or PHATRDRAFT_54974

121. Diacylglycerol acylhydrolase (16:0/18:2(9Z,12Z))
   1,2-Diacyl-sn-glycerol(16:0/18:2(9Z,12Z)) + H2O -> H+ + Linoleic acid (all cis C18:2) n-6 + 1-monoacylglycerol (16:0)  (cytosol)
   Genes: PHATRDRAFT_46753 or PHATRDRAFT_37711 or PHATRDRAFT_1971 or PHATRDRAFT_48799 or PHATRDRAFT_47614 or PHATRDRAFT_44231 or PHATRDRAFT_54974

122. Diacylglycerol acylhydrolase (16:0/22:6(4Z,7Z,10Z,13Z,16Z,19Z))
   1,2-Diacyl-sn-glycerol(16:0/22:6(4Z,7Z,10Z,13Z,16Z,19Z)) + H2O -> Cervonic acid, C22:6 n-3 + H+ + 1-monoacylglycerol (16:0)  (cytosol)
   Genes: PHATRDRAFT_46753 or PHATRDRAFT_37711 or PHATRDRAFT_1971 or PHATRDRAFT_48799 or PHATRDRAFT_47614 or PHATRDRAFT_44231 or PHATRDRAFT_54974

123. Diacylglycerol acylhydrolase (16:1(9Z)/18:2(9Z,12Z))
   1,2-Diacyl-sn-glycerol(16:1(9Z)/18:2(9Z,12Z)) + H2O -> H+ + Linoleic acid (all cis C18:2) n-6 + 1-acylglycerol (16:1(9Z))  (cytosol)
   Genes: PHATRDRAFT_46753 or PHATRDRAFT_37711 or PHATRDRAFT_1971 or PHATRDRAFT_48799 or PHATRDRAFT_47614 or PHATRDRAFT_44231 or PHATRDRAFT_54974

124. Diacylglycerol acylhydrolase (18:0/18:2(9Z,12Z))
   1,2-Diacyl-sn-glycerol(18:0/18:2(9Z,12Z)) + H2O -> H+ + Linoleic acid (all cis C18:2) n-6 + 1-monoacylglycerol (18:0)  (cytosol)
   Genes: PHATRDRAFT_46753 or PHATRDRAFT_37711 or PHATRDRAFT_1971 or PHATRDRAFT_48799 or PHATRDRAFT_47614 or PHATRDRAFT_44231 or PHATRDRAFT_54974

125. 1-acylglycerol acylhydrolase (18:0)
   H2O + 1-monoacylglycerol (18:0) -> Glycerol + H+ + Octadecanoate (n-C18:0)  (cytosol)
   Genes: PHATRDRAFT_46753 or PHATRDRAFT_37711 or PHATRDRAFT_43593 or PHATRDRAFT_54974 or PHATRDRAFT_41254 or PHATRDRAFT_34489

126. Diacylglycerol acylhydrolase (16:1(9Z)/18:3(6Z,9Z,12Z))
   1,2-Diacyl-sn-glycerol(16:1(9Z)/18:3(6Z,9Z,12Z)) + H2O -> H+ + Gamma-linolenic acid + 1-acylglycerol (16:1(9Z))  (cytosol)
   Genes: PHATRDRAFT_46753 or PHATRDRAFT_37711 or PHATRDRAFT_1971 or PHATRDRAFT_48799 or PHATRDRAFT_47614 or PHATRDRAFT_44231 or PHATRDRAFT_54974

127. Diacylglycerol acylhydrolase (18:0/18:3(6Z,9Z,12Z))
   1,2-Diacyl-sn-glycerol(18:0/18:3(6Z,9Z,12Z)) + H2O -> H+ + Gamma-linolenic acid + 1-monoacylglycerol (18:0)  (cytosol)
   Genes: PHATRDRAFT_46753 or PHATRDRAFT_37711 or PHATRDRAFT_1971 or PHATRDRAFT_48799 or PHATRDRAFT_47614 or PHATRDRAFT_44231 or PHATRDRAFT_54974

128. Diacylglycerol acylhydrolase (18:2(9Z,12Z)/18:3(6Z,9Z,12Z))
   1,2-Diacyl-sn-glycerol(18:2(9Z,12Z)/18:3(6Z,9Z,12Z)) + H2O -> H+ + Gamma-linolenic acid + 1-acylglycerol (18:2(9Z,12Z))  (cytosol)
   Genes: PHATRDRAFT_46753 or PHATRDRAFT_37711 or PHATRDRAFT_1971 or PHATRDRAFT_48799 or PHATRDRAFT_47614 or PHATRDRAFT_44231 or PHATRDRAFT_54974

129. Diacylglycerol acylhydrolase (18:1(9Z)/18:3(6Z,9Z,12Z))
   1,2-Diacyl-sn-glycerol(18:1(9Z)/18:3(6Z,9Z,12Z)) + H2O -> H+ + Gamma-linolenic acid + 1-monoacylglycerol (18:1(9Z))  (cytosol)
   Genes: PHATRDRAFT_46753 or PHATRDRAFT_37711 or PHATRDRAFT_1971 or PHATRDRAFT_48799 or PHATRDRAFT_47614 or PHATRDRAFT_44231 or PHATRDRAFT_54974

130. Diacylglycerol acylhydrolase (20:5(5Z,8Z,11Z,14Z,17Z)/18:3(6Z,9Z,12Z))
   1,2-Diacyl-sn-glycerol(20:5(5Z,8Z,11Z,14Z,17Z)/18:3(6Z,9Z,12Z)) + H2O -> H+ + Gamma-linolenic acid + 1-acylglycerol (20:5(5Z,8Z,11Z,14Z,17Z))  (cytosol)
   Genes: PHATRDRAFT_46753 or PHATRDRAFT_37711 or PHATRDRAFT_1971 or PHATRDRAFT_48799 or PHATRDRAFT_47614 or PHATRDRAFT_44231 or PHATRDRAFT_54974

131. Diacylglycerol acylhydrolase (22:6(4Z,7Z,10Z,13Z,16Z,19Z)/18:3(6Z,9Z,12Z))
   1,2-Diacyl-sn-glycerol(22:6(4Z,7Z,10Z,13Z,16Z,19Z)/18:3(6Z,9Z,12Z)) + H2O -> H+ + Gamma-linolenic acid + 1-acylglycerol (22:6(4Z,7Z,10Z,13Z,16Z,19Z))  (cytosol)
   Genes: PHATRDRAFT_46753 or PHATRDRAFT_37711 or PHATRDRAFT_1971 or PHATRDRAFT_48799 or PHATRDRAFT_47614 or PHATRDRAFT_44231 or PHATRDRAFT_54974

132. Diacylglycerol acylhydrolase (14:0/18:3(9Z,12Z,15Z))
   1,2-Diacyl-sn-glycerol(14:0/18:3(9Z,12Z,15Z)) + H2O -> H+ + Alpha-Linolenic acid, C18:3, n-3 + 1-acylglycerol (14:0)  (cytosol)
   Genes: PHATRDRAFT_46753 or PHATRDRAFT_37711 or PHATRDRAFT_1971 or PHATRDRAFT_48799 or PHATRDRAFT_47614 or PHATRDRAFT_44231 or PHATRDRAFT_54974

133. Diacylglycerol acylhydrolase (16:0/18:3(9Z,12Z,15Z))
   1,2-Diacyl-sn-glycerol(16:0/18:3(9Z,12Z,15Z)) + H2O -> H+ + Alpha-Linolenic acid, C18:3, n-3 + 1-monoacylglycerol (16:0)  (cytosol)
   Genes: PHATRDRAFT_46753 or PHATRDRAFT_37711 or PHATRDRAFT_1971 or PHATRDRAFT_48799 or PHATRDRAFT_47614 or PHATRDRAFT_44231 or PHATRDRAFT_54974

134. Diacylglycerol acylhydrolase (16:1(9Z)/18:3(9Z,12Z,15Z))
   1,2-Diacyl-sn-glycerol(16:1(9Z)/18:3(9Z,12Z,15Z)) + H2O -> H+ + Alpha-Linolenic acid, C18:3, n-3 + 1-acylglycerol (16:1(9Z))  (cytosol)
   Genes: PHATRDRAFT_46753 or PHATRDRAFT_37711 or PHATRDRAFT_1971 or PHATRDRAFT_48799 or PHATRDRAFT_47614 or PHATRDRAFT_44231 or PHATRDRAFT_54974

135. Diacylglycerol acylhydrolase (18:0/18:3(9Z,12Z,15Z))
   1,2-Diacyl-sn-glycerol(18:0/18:3(9Z,12Z,15Z)) + H2O -> H+ + Alpha-Linolenic acid, C18:3, n-3 + 1-monoacylglycerol (18:0)  (cytosol)
   Genes: PHATRDRAFT_46753 or PHATRDRAFT_37711 or PHATRDRAFT_1971 or PHATRDRAFT_48799 or PHATRDRAFT_47614 or PHATRDRAFT_44231 or PHATRDRAFT_54974

136. Diacylglycerol acylhydrolase (18:2(9Z,12Z)/18:3(9Z,12Z,15Z))
   1,2-Diacyl-sn-glycerol(18:2(9Z,12Z)/18:3(9Z,12Z,15Z)) + H2O -> H+ + Alpha-Linolenic acid, C18:3, n-3 + 1-acylglycerol (18:2(9Z,12Z))  (cytosol)
   Genes: PHATRDRAFT_46753 or PHATRDRAFT_37711 or PHATRDRAFT_1971 or PHATRDRAFT_48799 or PHATRDRAFT_47614 or PHATRDRAFT_44231 or PHATRDRAFT_54974

137. Diacylglycerol acylhydrolase (18:1(9Z)/18:3(9Z,12Z,15Z))
   1,2-Diacyl-sn-glycerol(18:1(9Z)/18:3(9Z,12Z,15Z)) + H2O -> H+ + Alpha-Linolenic acid, C18:3, n-3 + 1-monoacylglycerol (18:1(9Z))  (cytosol)
   Genes: PHATRDRAFT_46753 or PHATRDRAFT_37711 or PHATRDRAFT_1971 or PHATRDRAFT_48799 or PHATRDRAFT_47614 or PHATRDRAFT_44231 or PHATRDRAFT_54974

138. Diacylglycerol acylhydrolase (20:5(5Z,8Z,11Z,14Z,17Z)/18:3(9Z,12Z,15Z))
   1,2-Diacyl-sn-glycerol(20:5(5Z,8Z,11Z,14Z,17Z)/18:3(9Z,12Z,15Z)) + H2O -> H+ + Alpha-Linolenic acid, C18:3, n-3 + 1-acylglycerol (20:5(5Z,8Z,11Z,14Z,17Z))  (cytosol)
   Genes: PHATRDRAFT_46753 or PHATRDRAFT_37711 or PHATRDRAFT_1971 or PHATRDRAFT_48799 or PHATRDRAFT_47614 or PHATRDRAFT_44231 or PHATRDRAFT_54974

139. Diacylglycerol acylhydrolase (22:6(4Z,7Z,10Z,13Z,16Z,19Z)/18:3(9Z,12Z,15Z))
   1,2-Diacyl-sn-glycerol(22:6(4Z,7Z,10Z,13Z,16Z,19Z)/18:3(9Z,12Z,15Z)) + H2O -> H+ + Alpha-Linolenic acid, C18:3, n-3 + 1-acylglycerol (22:6(4Z,7Z,10Z,13Z,16Z,19Z))  (cytosol)
   Genes: PHATRDRAFT_46753 or PHATRDRAFT_37711 or PHATRDRAFT_1971 or PHATRDRAFT_48799 or PHATRDRAFT_47614 or PHATRDRAFT_44231 or PHATRDRAFT_54974

140. Diacylglycerol acylhydrolase (18:0/20:4(5Z,8Z,11Z,14Z))
   1,2-Diacyl-sn-glycerol(18:0/20:4(5Z,8Z,11Z,14Z)) + H2O -> Arachidonic acid + H+ + 1-monoacylglycerol (18:0)  (cytosol)
   Genes: PHATRDRAFT_46753 or PHATRDRAFT_37711 or PHATRDRAFT_1971 or PHATRDRAFT_48799 or PHATRDRAFT_47614 or PHATRDRAFT_44231 or PHATRDRAFT_54974

141. Diacylglycerol acylhydrolase (18:2(9Z,12Z)/20:4(5Z,8Z,11Z,14Z))
   1,2-Diacyl-sn-glycerol(18:2(9Z,12Z)/20:4(5Z,8Z,11Z,14Z)) + H2O -> Arachidonic acid + H+ + 1-acylglycerol (18:2(9Z,12Z))  (cytosol)
   Genes: PHATRDRAFT_46753 or PHATRDRAFT_37711 or PHATRDRAFT_1971 or PHATRDRAFT_48799 or PHATRDRAFT_47614 or PHATRDRAFT_44231 or PHATRDRAFT_54974

142. Diacylglycerol acylhydrolase (18:1(9Z)/20:4(5Z,8Z,11Z,14Z))
   1,2-Diacyl-sn-glycerol(18:1(9Z)/20:4(5Z,8Z,11Z,14Z)) + H2O -> Arachidonic acid + H+ + 1-monoacylglycerol (18:1(9Z))  (cytosol)
   Genes: PHATRDRAFT_46753 or PHATRDRAFT_37711 or PHATRDRAFT_1971 or PHATRDRAFT_48799 or PHATRDRAFT_47614 or PHATRDRAFT_44231 or PHATRDRAFT_54974

143. Diacylglycerol acylhydrolase (20:5(5Z,8Z,11Z,14Z,17Z)/20:4(5Z,8Z,11Z,14Z))
   1,2-Diacyl-sn-glycerol(20:5(5Z,8Z,11Z,14Z,17Z)/20:4(5Z,8Z,11Z,14Z)) + H2O -> Arachidonic acid + H+ + 1-acylglycerol (20:5(5Z,8Z,11Z,14Z,17Z))  (cytosol)
   Genes: PHATRDRAFT_46753 or PHATRDRAFT_37711 or PHATRDRAFT_1971 or PHATRDRAFT_48799 or PHATRDRAFT_47614 or PHATRDRAFT_44231 or PHATRDRAFT_54974

144. Diacylglycerol acylhydrolase (22:6(4Z,7Z,10Z,13Z,16Z,19Z)/20:4(5Z,8Z,11Z,14Z))
   1,2-Diacyl-sn-glycerol(22:6(4Z,7Z,10Z,13Z,16Z,19Z)/20:4(5Z,8Z,11Z,14Z)) + H2O -> Arachidonic acid + H+ + 1-acylglycerol (22:6(4Z,7Z,10Z,13Z,16Z,19Z))  (cytosol)
   Genes: PHATRDRAFT_46753 or PHATRDRAFT_37711 or PHATRDRAFT_1971 or PHATRDRAFT_48799 or PHATRDRAFT_47614 or PHATRDRAFT_44231 or PHATRDRAFT_54974

145. Diacylglycerol acylhydrolase (16:1(9Z)/18:0)
   1,2-Diacyl-sn-glycerol(16:1(9Z)/18:0) + H2O -> H+ + 1-acylglycerol (16:1(9Z)) + Octadecanoate (n-C18:0)  (cytosol)
   Genes: PHATRDRAFT_46753 or PHATRDRAFT_37711 or PHATRDRAFT_1971 or PHATRDRAFT_48799 or PHATRDRAFT_47614 or PHATRDRAFT_44231 or PHATRDRAFT_54974

146. Diacylglycerol acylhydrolase (16:1(9Z)/18:1(9Z))
   1,2-Diacyl-sn-glycerol(16:1(9Z)/18:1(9Z)) + H2O -> H+ + 1-acylglycerol (16:1(9Z)) + Octadecenoate (n-C18:1)  (cytosol)
   Genes: PHATRDRAFT_46753 or PHATRDRAFT_37711 or PHATRDRAFT_1971 or PHATRDRAFT_48799 or PHATRDRAFT_47614 or PHATRDRAFT_44231 or PHATRDRAFT_54974

147. Diacylglycerol acylhydrolase (18:0/14:0)
   1,2-Diacyl-sn-glycerol(18:0/14:0) + H2O -> H+ + 1-monoacylglycerol (18:0) + Tetradecanoate (n-C14:0)  (cytosol)
   Genes: PHATRDRAFT_46753 or PHATRDRAFT_37711 or PHATRDRAFT_1971 or PHATRDRAFT_48799 or PHATRDRAFT_47614 or PHATRDRAFT_44231 or PHATRDRAFT_54974

148. Diacylglycerol acylhydrolase (18:0/16:0)
   1,2-Diacyl-sn-glycerol(18:0/16:0) + H2O -> H+ + Hexadecanoate (n-C16:0) + 1-monoacylglycerol (18:0)  (cytosol)
   Genes: PHATRDRAFT_46753 or PHATRDRAFT_37711 or PHATRDRAFT_1971 or PHATRDRAFT_48799 or PHATRDRAFT_47614 or PHATRDRAFT_44231 or PHATRDRAFT_54974

149. Diacylglycerol acylhydrolase (18:0/16:1(9Z))
   1,2-Diacyl-sn-glycerol(18:0/16:1(9Z)) + H2O -> H+ + Hexadecenoate (n-C16:1) + 1-monoacylglycerol (18:0)  (cytosol)
   Genes: PHATRDRAFT_46753 or PHATRDRAFT_37711 or PHATRDRAFT_1971 or PHATRDRAFT_48799 or PHATRDRAFT_47614 or PHATRDRAFT_44231 or PHATRDRAFT_54974

150. Diacylglycerol acylhydrolase (18:0/18:0)
   1,2-Diacyl-sn-glycerol (dioctadecanoyl, n-C18:0) + H2O -> H+ + 1-monoacylglycerol (18:0) + Octadecanoate (n-C18:0)  (cytosol)
   Genes: PHATRDRAFT_46753 or PHATRDRAFT_37711 or PHATRDRAFT_1971 or PHATRDRAFT_48799 or PHATRDRAFT_47614 or PHATRDRAFT_44231 or PHATRDRAFT_54974

151. Diacylglycerol acylhydrolase (18:0/18:1(9Z))
   1,2-Diacyl-sn-glycerol (1-octadecanoyl,2-(9Z)-octadecenoyl, 18:0/18:1(9Z)) + H2O -> H+ + 1-monoacylglycerol (18:0) + Octadecenoate (n-C18:1)  (cytosol)
   Genes: PHATRDRAFT_46753 or PHATRDRAFT_37711 or PHATRDRAFT_1971 or PHATRDRAFT_48799 or PHATRDRAFT_47614 or PHATRDRAFT_44231 or PHATRDRAFT_54974

152. Diacylglycerol acylhydrolase (18:0/20:5(5Z,8Z,11Z,14Z,17Z))
   1,2-Diacyl-sn-glycerol(18:0/20:5(5Z,8Z,11Z,14Z,17Z)) + H2O -> H+ + 1-monoacylglycerol (18:0) + Timnodonic acid C20:5, n-3  (cytosol)
   Genes: PHATRDRAFT_46753 or PHATRDRAFT_37711 or PHATRDRAFT_1971 or PHATRDRAFT_48799 or PHATRDRAFT_47614 or PHATRDRAFT_44231 or PHATRDRAFT_54974

153. Diacylglycerol acylhydrolase (18:0/22:6(4Z,7Z,10Z,13Z,16Z,19Z))
   1,2-Diacyl-sn-glycerol(18:0/22:6(4Z,7Z,10Z,13Z,16Z,19Z)) + H2O -> Cervonic acid, C22:6 n-3 + H+ + 1-monoacylglycerol (18:0)  (cytosol)
   Genes: PHATRDRAFT_46753 or PHATRDRAFT_37711 or PHATRDRAFT_1971 or PHATRDRAFT_48799 or PHATRDRAFT_47614 or PHATRDRAFT_44231 or PHATRDRAFT_54974

154. Diacylglycerol acylhydrolase (18:1(9Z)/14:0)
   1,2-Diacyl-sn-glycerol(18:1(9Z)/14:0) + H2O -> H+ + 1-monoacylglycerol (18:1(9Z)) + Tetradecanoate (n-C14:0)  (cytosol)
   Genes: PHATRDRAFT_46753 or PHATRDRAFT_37711 or PHATRDRAFT_1971 or PHATRDRAFT_48799 or PHATRDRAFT_47614 or PHATRDRAFT_44231 or PHATRDRAFT_54974

155. Diacylglycerol acylhydrolase (18:1(9Z)/18:0)
   1,2-Diacyl-sn-glycerol(18:1(9Z)/18:0) + H2O -> H+ + 1-monoacylglycerol (18:1(9Z)) + Octadecanoate (n-C18:0)  (cytosol)
   Genes: PHATRDRAFT_46753 or PHATRDRAFT_37711 or PHATRDRAFT_1971 or PHATRDRAFT_48799 or PHATRDRAFT_47614 or PHATRDRAFT_44231 or PHATRDRAFT_54974

156. Triacylglycerol acylhydrolase (22:6(4Z,7Z,10Z,13Z,16Z,19Z)/20:5(5Z,8Z,11Z,14Z,17Z)/16:4(6Z,9Z,12Z,15Z))
   H2O + Triacylglycerol (22:6(4Z,7Z,10Z,13Z,16Z,19Z)/20:5(5Z,8Z,11Z,14Z,17Z)/16:4(6Z,9Z,12Z,15Z)) -> 1,2-Diacyl-sn-glycerol(22:6(4Z,7Z,10Z,13Z,16Z,19Z)/20:5(5Z,8Z,11Z,14Z,17Z)) + H+ + (6Z,9Z,12Z,15Z)-hexadecatetraenoate (C16:4)  (cytosol)
   Genes: PHATRDRAFT_46753 or PHATRDRAFT_37711 or PHATRDRAFT_1971 or PHATRDRAFT_48799 or PHATRDRAFT_43463 or PHATRDRAFT_50397 or PHATRDRAFT_54974

157. Triacylglycerol acylhydrolase (20:5(5Z,8Z,11Z,14Z,17Z)/20:5(5Z,8Z,11Z,14Z,17Z)/16:3(6Z,9Z,12Z))
   H2O + Triacylglycerol (20:5(5Z,8Z,11Z,14Z,17Z)/20:5(5Z,8Z,11Z,14Z,17Z)/16:3(6Z,9Z,12Z)) -> 1,2-Diacyl-sn-glycerol(20:5(5Z,8Z,11Z,14Z,17Z)/20:5(5Z,8Z,11Z,14Z,17Z)) + H+ + (6Z,9Z,12Z)-hexadecatrienoate (C16:3)  (cytosol)
   Genes: PHATRDRAFT_46753 or PHATRDRAFT_37711 or PHATRDRAFT_1971 or PHATRDRAFT_48799 or PHATRDRAFT_43463 or PHATRDRAFT_50397 or PHATRDRAFT_54974

158. Triacylglycerol acylhydrolase (20:5(5Z,8Z,11Z,14Z,17Z)/20:5(5Z,8Z,11Z,14Z,17Z)/16:4(6Z,9Z,12Z,15Z))
   H2O + Triacylglycerol (20:5(5Z,8Z,11Z,14Z,17Z)/20:5(5Z,8Z,11Z,14Z,17Z)/16:4(6Z,9Z,12Z,15Z)) -> 1,2-Diacyl-sn-glycerol(20:5(5Z,8Z,11Z,14Z,17Z)/20:5(5Z,8Z,11Z,14Z,17Z)) + H+ + (6Z,9Z,12Z,15Z)-hexadecatetraenoate (C16:4)  (cytosol)
   Genes: PHATRDRAFT_46753 or PHATRDRAFT_37711 or PHATRDRAFT_1971 or PHATRDRAFT_48799 or PHATRDRAFT_43463 or PHATRDRAFT_50397 or PHATRDRAFT_54974

159. Triacylglycerol acylhydrolase (16:1(9Z)/22:6(4Z,7Z,10Z,13Z,16Z,19Z)/16:4(6Z,9Z,12Z,15Z))
   H2O + Triacylglycerol (16:1(9Z)/22:6(4Z,7Z,10Z,13Z,16Z,19Z)/16:4(6Z,9Z,12Z,15Z)) -> 1,2-Diacyl-sn-glycerol(16:1(9Z)/22:6(4Z,7Z,10Z,13Z,16Z,19Z)) + H+ + (6Z,9Z,12Z,15Z)-hexadecatetraenoate (C16:4)  (cytosol)
   Genes: PHATRDRAFT_46753 or PHATRDRAFT_37711 or PHATRDRAFT_1971 or PHATRDRAFT_48799 or PHATRDRAFT_43463 or PHATRDRAFT_50397 or PHATRDRAFT_54974

160. Diacylglycerol acylhydrolase (16:1(9Z)/22:6(4Z,7Z,10Z,13Z,16Z,19Z))
   1,2-Diacyl-sn-glycerol(16:1(9Z)/22:6(4Z,7Z,10Z,13Z,16Z,19Z)) + H2O -> Cervonic acid, C22:6 n-3 + H+ + 1-acylglycerol (16:1(9Z))  (cytosol)
   Genes: PHATRDRAFT_46753 or PHATRDRAFT_37711 or PHATRDRAFT_1971 or PHATRDRAFT_48799 or PHATRDRAFT_47614 or PHATRDRAFT_44231 or PHATRDRAFT_54974

161. Triacylglycerol acylhydrolase (16:1(9Z)/20:5(5Z,8Z,11Z,14Z,17Z)/16:4(6Z,9Z,12Z,15Z))
   H2O + Triacylglycerol (16:1(9Z)/20:5(5Z,8Z,11Z,14Z,17Z)/16:4(6Z,9Z,12Z,15Z)) -> 1,2-Diacyl-sn-glycerol(16:1(9Z)/20:5(5Z,8Z,11Z,14Z,17Z)) + H+ + (6Z,9Z,12Z,15Z)-hexadecatetraenoate (C16:4)  (cytosol)
   Genes: PHATRDRAFT_46753 or PHATRDRAFT_37711 or PHATRDRAFT_1971 or PHATRDRAFT_48799 or PHATRDRAFT_43463 or PHATRDRAFT_50397 or PHATRDRAFT_54974

162. Triacylglycerol acylhydrolase (14:0/20:5(5Z,8Z,11Z,14Z,17Z)/16:4(6Z,9Z,12Z,15Z))
   H2O + Triacylglycerol (14:0/20:5(5Z,8Z,11Z,14Z,17Z)/16:4(6Z,9Z,12Z,15Z)) -> 1,2-Diacyl-sn-glycerol(14:0/20:5(5Z,8Z,11Z,14Z,17Z)) + H+ + (6Z,9Z,12Z,15Z)-hexadecatetraenoate (C16:4)  (cytosol)
   Genes: PHATRDRAFT_46753 or PHATRDRAFT_37711 or PHATRDRAFT_1971 or PHATRDRAFT_48799 or PHATRDRAFT_43463 or PHATRDRAFT_50397 or PHATRDRAFT_54974

163. Triacylglycerol acylhydrolase (16:1(9Z)/16:1(9Z)/18:1(9Z))
   H2O + Triacylglycerol (16:1(9Z)/16:1(9Z)/18:1(9Z)) -> 1,2-Diacyl-sn-glycerol (dihexadec-9-enoyl, n-C16:1) + H+ + Octadecenoate (n-C18:1)  (cytosol)
   Genes: PHATRDRAFT_46753 or PHATRDRAFT_37711 or PHATRDRAFT_1971 or PHATRDRAFT_48799 or PHATRDRAFT_43463 or PHATRDRAFT_50397 or PHATRDRAFT_54974

164. Triacylglycerol acylhydrolase (16:1(9Z)/16:1(9Z)/16:0)
   H2O + Triacylglycerol (16:1(9Z)/16:1(9Z)/16:0) -> 1,2-Diacyl-sn-glycerol (dihexadec-9-enoyl, n-C16:1) + H+ + Hexadecanoate (n-C16:0)  (cytosol)
   Genes: PHATRDRAFT_46753 or PHATRDRAFT_37711 or PHATRDRAFT_1971 or PHATRDRAFT_48799 or PHATRDRAFT_43463 or PHATRDRAFT_50397 or PHATRDRAFT_54974

165. Triacylglycerol acylhydrolase (16:1(9Z)/16:0/18:1(9Z))
   H2O + Triacylglycerol (16:1(9Z)/16:0/18:1(9Z)) -> 1,2-Diacyl-sn-glycerol(16:1(9Z)/16:0) + H+ + Octadecenoate (n-C18:1)  (cytosol)
   Genes: PHATRDRAFT_46753 or PHATRDRAFT_37711 or PHATRDRAFT_1971 or PHATRDRAFT_48799 or PHATRDRAFT_43463 or PHATRDRAFT_50397 or PHATRDRAFT_54974

166. Triacylglycerol acylhydrolase (16:1(9Z)/16:0/20:5(5Z,8Z,11Z,14Z,17Z))
   H2O + Triacylglycerol (16:1(9Z)/16:0/20:5(5Z,8Z,11Z,14Z,17Z)) -> 1,2-Diacyl-sn-glycerol(16:1(9Z)/16:0) + H+ + Timnodonic acid C20:5, n-3  (cytosol)
   Genes: PHATRDRAFT_46753 or PHATRDRAFT_37711 or PHATRDRAFT_1971 or PHATRDRAFT_48799 or PHATRDRAFT_43463 or PHATRDRAFT_50397 or PHATRDRAFT_54974

167. Triacylglycerol acylhydrolase (16:1(9Z)/20:5(5Z,8Z,11Z,14Z,17Z)/16:3(6Z,9Z,12Z))
   H2O + Triacylglycerol (16:1(9Z)/20:5(5Z,8Z,11Z,14Z,17Z)/16:3(6Z,9Z,12Z)) -> 1,2-Diacyl-sn-glycerol(16:1(9Z)/20:5(5Z,8Z,11Z,14Z,17Z)) + H+ + (6Z,9Z,12Z)-hexadecatrienoate (C16:3)  (cytosol)
   Genes: PHATRDRAFT_46753 or PHATRDRAFT_37711 or PHATRDRAFT_1971 or PHATRDRAFT_48799 or PHATRDRAFT_43463 or PHATRDRAFT_50397 or PHATRDRAFT_54974

168. Triacylglycerol acylhydrolase (16:1(9Z)/16:0/16:0)
   H2O + Triacylglycerol (16:1(9Z)/16:0/16:0) -> 1,2-Diacyl-sn-glycerol(16:1(9Z)/16:0) + H+ + Hexadecanoate (n-C16:0)  (cytosol)
   Genes: PHATRDRAFT_46753 or PHATRDRAFT_37711 or PHATRDRAFT_1971 or PHATRDRAFT_48799 or PHATRDRAFT_43463 or PHATRDRAFT_50397 or PHATRDRAFT_54974

169. Triacylglycerol acylhydrolase (14:0/16:1(9Z)/16:1(9Z))
   H2O + Triacylglycerol (14:0/16:1(9Z)/16:1(9Z)) -> 1,2-Diacyl-sn-glycerol(14:0/16:1(9Z)) + H+ + Hexadecenoate (n-C16:1)  (cytosol)
   Genes: PHATRDRAFT_46753 or PHATRDRAFT_37711 or PHATRDRAFT_1971 or PHATRDRAFT_48799 or PHATRDRAFT_43463 or PHATRDRAFT_50397 or PHATRDRAFT_54974

170. Diacylglycerol acylhydrolase (14:0/16:1(9Z))
   1,2-Diacyl-sn-glycerol(14:0/16:1(9Z)) + H2O -> H+ + Hexadecenoate (n-C16:1) + 1-acylglycerol (14:0)  (cytosol)
   Genes: PHATRDRAFT_46753 or PHATRDRAFT_37711 or PHATRDRAFT_1971 or PHATRDRAFT_48799 or PHATRDRAFT_47614 or PHATRDRAFT_44231 or PHATRDRAFT_54974

171. Triacylglycerol acylhydrolase (14:0/16:1(9Z)/16:0)
   H2O + Triacylglycerol (14:0/16:1(9Z)/16:0) -> 1,2-Diacyl-sn-glycerol(14:0/16:1(9Z)) + H+ + Hexadecanoate (n-C16:0)  (cytosol)
   Genes: PHATRDRAFT_46753 or PHATRDRAFT_37711 or PHATRDRAFT_1971 or PHATRDRAFT_48799 or PHATRDRAFT_43463 or PHATRDRAFT_50397 or PHATRDRAFT_54974